# TIGD1
Organism: Homo sapiens
Identifier: Q96MW7
Protein name: Tigger transposable element-derived protein 1

Regulation collected from pathway and interaction resources:
- AR (Androgen receptor) regulates transcription of TIGD1 [HTRIdb; PMID 20610535]
- Small molecules without a cited paper, each acts on TIGD1: 36314 [CancerDrugsDB]
- Binding partners, no direction known: APP [HINT, InnateDB; PMID 21244100, 21832049]

Intercellular roles and location: intracellular